Receptor: Slc22a2
Organism: Mus musculus
Protein name: Solute carrier family 22 member 2

Ligands in cell-cell communication lists:
Choline: listed by MEBOCOST; metabolite transporter
Debrisoquine: listed by MEBOCOST; metabolite transporter
Dopamine: listed by MEBOCOST; metabolite transporter
Histamine: listed by MEBOCOST; metabolite transporter
Norepinephrine: listed by MEBOCOST; metabolite transporter
Prostaglandin E2: listed by MEBOCOST; metabolite transporter
Prostaglandin F2a: listed by MEBOCOST; metabolite transporter
Serotonin: listed by MEBOCOST; metabolite transporter